Curated chemical-gene interactions, Comparative Toxicogenomics Database
Organism: organism not stated

The compound results in decreased expression of:
- ABCB1, BCL2, BCL2L1 (PMID 17510421)
- PTGS2 (PMID 19706164)

The compound results in decreased activity of protein:
- BAD, PARP1 (PMID 19706164)
- PDPK1 (PMID 16178010)
- PTGS2 (PMID 10753955)

The compound results in increased activity of protein:
- CASP3 (PMID 17510421)
- CASP9 (PMID 17717820)

The compound results in increased activity of:
- CDKN1A, CDKN1B (PMID 19706164)

The compound results in increased localization of protein:
- BAX (PMID 17510421)

The compound results in decreased expression of mRNA:
- BIRC5 (PMID 17717820)

The compound results in increased expression of protein:
- CXCL8 (PMID 11950021)

The compound results in increased cleavage of protein:
- PARP1 (PMID 17717820)

The compound results in decreased activity of:
- PTGS2 (PMID 12093311)

The compound results in increased expression of:
- TNFRSF10B (PMID 17145853)

Interactions in context:
- ABCB1 results in increased susceptibility to the compound (PMID 17510421)
- the compound inhibits the reaction [IL1B results in increased expression of IL6 protein] (PMID 11950021)

Effects on cell and tissue processes:
- the compound results in increased apoptotic DNA fragmentation, in Granulocyte Precursor Cells, Cell Line, Tumor (PMID 17717820)
- ABCB1 mutant form inhibits the reaction [the compound results in increased apoptotic process], in Hepatocytes, Cell Line, Tumor (PMID 17510421)
- the compound results in increased apoptotic process, in Prostate (PMID 12076251)
- the compound results in increased apoptotic process, in Hepatocytes, Cell Line, Tumor (PMID 17510421)
- the compound results in increased apoptotic process, in Granulocyte Precursor Cells, Cell Line, Tumor (PMID 17717820)
- the compound results in decreased cell population proliferation, in Head, Cell Line, Tumor (PMID 20717005)
- the compound results in decreased cell population proliferation, in Neck, Cell Line, Tumor (PMID 20717005)
- MAPK1 affects the reaction [the compound results in decreased cell population proliferation], in Head, Cell Line, Tumor (PMID 20717005)
- MAPK1 affects the reaction [the compound results in decreased cell population proliferation], in Neck, Cell Line, Tumor (PMID 20717005)
- MAPK3 affects the reaction [the compound results in decreased cell population proliferation], in Neck, Cell Line, Tumor (PMID 20717005)
- MAPK3 affects the reaction [the compound results in decreased cell population proliferation], in Head, Cell Line, Tumor (PMID 20717005)

Compound: Celecoxib (MeSH D000068579)
